EC 1.1.1.332: chanoclavine-I dehydrogenase

Reaction catalysed:
- chanoclavine-I + NAD(+) = chanoclavine-I aldehyde + NADH + H(+)
Comments:
- The enzyme catalyzes a step in the pathway of ergot alkaloid biosynthesis in certain fungi.
Class: Oxidoreductases (EC 1.-.-.-) > Acting on the CH-OH group of donors (EC 1.1.-.-) > With NAD(+) or NADP(+) as acceptor (EC 1.1.1.-)
Rhea reactions: chanoclavine-I + NAD(+) = chanoclavine-I aldehyde + NADH + H(+) (RHEA:33891)
Pathways recorded on its proteins:
- Alkaloid biosynthesis; ergot alkaloid biosynthesis (8)

Swiss-Prot proteins (8 in 8 organisms):
- Arthroderma otae (strain ATCC MYA-4605 / CBS 113480) (Microsporum canis): easD (C5FTN0)
- Aspergillus fumigatus (Neosartorya fumigata): fgaDH (D3J0Z1)
- Aspergillus fumigatus (strain ATCC MYA-4609 / CBS 101355 / FGSC A1100 / Af293) (Neosartorya fumigata): easD (Q4WZ66)
- Claviceps fusiformis (Ergot fungus): easD (A8C7R7)
- Claviceps purpurea (Ergot fungus) (Sphacelia segetum): easD (O94207)
- Claviceps purpurea (strain 20.1) (Ergot fungus) (Sphacelia segetum): easD (M1VVW5)
- Trichophyton mentagrophytes (strain ATCC MYA-4681 / CBS 112371) (Arthroderma benhamiae): easD (D4AK45)
- Trichophyton verrucosum (strain HKI 0517): easD (D4D446)
